Eicosanoids
Oryctolagus cuniculus, Comparative Toxicogenomics Database, MeSH D015777

Interactions in context:
- [5-((1,5-bis(4-methoxyphenyl)pyrazol-3-yl)dimethoxymethyl)-2-chlorobenzamide results in decreased activity of ALOX5 protein] which results in decreased abundance of Eicosanoids (PMID 9831321)
- [zileuton results in decreased activity of ALOX5 protein] which results in decreased abundance of Eicosanoids (PMID 9831321)
